Protein: PLCB3 (phospholipase C beta 3)
Species: Homo sapiens
Database: PhosphoSitePlus regulatory sites
Protein type: Carbohydrate Metabolism - inositol phosphate; EC 3.1.4.11; Phospholipase
UniProt: Q01970

Modified sites with a known effect (2):
- S537 phosphorylation: PSLEPQKsLGDEGLN | process: cell motility, induced | PMID 35884879
- S1105 phosphorylation: LDRKRHNsISEAKMR | domain PLC-beta_C | function: enzymatic activity, inhibited | PMID 9660757
